EC 5.4.99.35: taraxerol synthase (BRENDA)
Reaction: (3S)-2,3-epoxy-2,3-dihydrosqualene = taraxerol
Class: Isomerases > Intramolecular transferases > Transferring other groups
Synonyms: multifunctional triterpene synthase, RsM2
MetaCyc pathways: mangrove triterpenoid biosynthesis; pentacyclic triterpene biosynthesis